EC 1.3.1.27: 2-hexadecenal reductase

Other names: 2-alkenal reductase
Class: Oxidoreductases (EC 1.-.-.-) > Acting on the CH-CH group of donors (EC 1.3.-.-) > With NAD(+) or NADP(+) as acceptor (EC 1.3.1.-)
Reaction catalysed:
- hexadecanal + NADP(+) = (2E)-hexadecenal + NADPH + H(+)
Rhea reactions: hexadecanal + NADP(+) = (2E)-hexadecenal + NADPH + H(+) (RHEA:12444)
Comments:
- Specific for long chain 2-trans- and 2-cis-alkenals, with chain length optimum around 14 to 16 carbon atoms.
